# baiB (Bile acid--coenzyme A ligase, P19409), [Clostridium] scindens

Lipid metabolism enzyme curated in SwissLipids (SLP:000001349). Curated reactions: 3.

1. CoA + ATP + cholate => AMP + diphosphate + choloyl-CoA (RHEA:23533)
2. chenodeoxycholate + CoA + ATP => AMP + diphosphate + chenodeoxycholoyl-CoA (RHEA:43765)
3. ATP + deoxycholate + CoA => diphosphate + deoxycholoyl-CoA + AMP (RHEA:47129)